Organism: Staphylococcus epidermidis ATCC 12228
Source: RegPrecise 3
Regulator type: Transcription factor
Regulation mode: repressor
Size: 114 genes in 53 operons
Method: comparative genomics reconstruction; positions are relative to the first gene's start codon

Regulated operons:
Operon opuCA-opuCB-opuCC-opuCD
  Site: ATTTGTTTAACAATT at -80 (score 4.1)
  opuCA (SE2018): glycine betaine/carnitine/choline ABC transporter opuCA
  opuCB (SE2017): glycine betaine/carnitine/choline ABC transporter opuCB
  opuCC (SE2016): glycine betaine/carnitine/choline ABC transporter opuCC
  opuCD (SE2015): glycine betaine/carnitine/choline ABC transporter opuCD
Operon oppB-oppC-oppD-oppF-oppA
  Site: ATATTTCTGAAAATT at -63 (score 4.9)
  oppB (SE0680): oligopeptide ABC transporter permease protein OppB
  oppC (SE0681): oligopeptide transport system permease protein OppC
  oppD (SE0682): oligopeptide ABC transporter ATP-binding protein OppD
  oppF (SE0683): oligopeptide ABC transporter ATP-binding protein OppF
  oppA (SE0684): oligopeptide ABC transporter OppA oligopeptide-binding protein
Operon mtnE-ddh2
  Sites: TTATTTCAGAAAATT at -61 (score 4.4); AAAATTCTAACTATT at -52 (score 4.5)
  mtnE (SE2122): transaminase MtnE involved in methionine biosynthesis via salvage pathway
  ddh2 (SE2121): D-lactate dehydrogenase
Operon metX
  Sites: AATAATTAGAAAATT at -233 (score 4.8); AAAATTTAGACTATT at -224 (score 4.5)
  metX (SE0011): homoserine-o-acetyltransferase
Operon metT
  Sites: TATTATTAAAATATT at -303 (score 4.2); AATATTTAAAATAAT at -294 (score 4.7)
  metT (SE1902): methionine transporter MetT
Operon metN-metP-metQ
  Sites: ATTTGTTAGAAAATT at -275 (score 4.6); AAAATTTAAAATAAT at -266 (score 4.4)
  metN (SE0600): Methionine ABC transporter, ATP-binding protein
  metP (SE0601): Methionine ABC transporter, permease protein
  metQ (SE0602): Methionine ABC transporter, methionine-binding lipoprotein
Operon metI-metC-metF-metE-mdh
  Site: AATTTTCAGAAAAAT at -533 (score 5.1)
  metI (SE2379): cystathionine gamma-synthase
  metC (SE2380): cystathionine beta-lyase
  metF (SE2381): 5,10-methylenetetrahydrofolate reductase protein
  metE (SE2382): 5-methyltetrahydropteroyltriglutamate-homocysteine methyltransferase
  mdh (SE2383): hypothetical metal-dependent hydrolase
Operon asd-dapA-dapB-dapD-ykuR-dapX-lysA
  Site: AATTTTCTAAAAATT at -46 (score 5.2)
  asd (SE1074): aspartate semialdehyde dehydrogenase
  dapA (SE1075): dihydrodipicolinate synthase
  dapB (SE1076): dihydrodipicolinate reductase
  dapD (SE1077): tetrahydrodipicolinate acetyltransferase
  ykuR (SE1078): hippurate hydrolase
  dapX (SE1079): putative alanine racemase
  lysA (SE1080): diaminopimelate decarboxylase
Operon ltaE
  Site: AATATTCAGAAATTT at -149 (score 5)
  ltaE (SE0995): low specificity L-threonine aldolase
Operon katA
  Sites: AATTGTTAAATTTTT at -142 (score 4.1); ATTTTTCTGATATTT at -133 (score 4.6)
  katA (SE1016): catalase
Operon ilvE
  Sites: TCTATTTTGAATATT at -99 (score 4.1); AATATTTAGAAAATT at -90 (score 5.2)
  ilvE (SE0318): branched-chain amino acid aminotroansferase
Operon ilvC-leuA-leuB-leuC-leuD-ilvA
  Site: ATTATTTTGAAAATT at -50 (score 4.9)
  ilvC (SE1657): alpha-keto-beta-hydroxylacil reductoisomerase
  leuA (SE1658): 2-isopropylmalate synthase
  leuB (SE1659): 3-isopropylmalate dehydrogenase
  leuC (SE1660): 3-isopropylmalate dehydratase large subunit
  leuD (SE1661): 3-isopropylmalate dehydratase small subunit
  ilvA (SE1662): thereonine dehydratase
Operon ilvD-ilvB-ilvH
  Sites: AATTTTTAGAAAATT at -330 (score 5.2); AAAATTCTAAATTTA at -321 (score 4.1)
  ilvD (SE1654): dihydroxy-acid dehydratase
  ilvB (SE1655): acetolactate synthase large subunit
  ilvH (SE1656): acetolactate synthase small subunit
Operon hom-thrC-thrB-SA1167
  Site: AAAAATCAGAAAATT at -170 (score 4.7)
  hom (SE1009): homoserine dehydrogenase
  thrC (SE1010): threonine synthase
  thrB (SE1011): homoserine kinase
  SA1167 (SE1012): putative hydrolase of the HAD superfamily
Operon hmrA-SA1934
  Sites: AATTGTAAGAAAATT at -113 (score 4.6); AATTGTGTAAAAATT at -102 (score 4.2)
  hmrA (SE1731): N-acyl-L-amino acid amidohydrolase
  SA1934 (SE1730): hypothetical protein
Operon hisZ-hisG-hisD-hisB-hisH-hisA-hisF-hisI
  Site: AATTTTCTGAAAAAT at -115 (score 5.1)
  hisZ (SE0270): ATP phosphoribosyltransferase regulatory subunit
  hisG (SE0271): ATP phosphoribosyltransferase
  hisD (SE0272): histidinol dehydrogenase
  hisB (SE0273): imidazoleglycerol-phosphate dehydratase
  hisH (SE0274): imidazole glycerol phosphate synthase glutamine amidotransferase subunit
  hisA (SE0275): phosphoribosylformimino-5-aminoimidazole carboxamide ribotide isomerase
  hisF (SE0276): imidazoleglycerol-phosphate synthase
  hisI (SE0277): histidine biosynthesis bifunctional protein HisIE
Operon gltC
  Site: AATTTTCTGACAATT at -171 (score 5)
  gltC (SE2313): transcription activator of glutamate synthase operon
Operon gltB-gltD
  Site: AATTGTCAGAAAATT at -35 (score 5)
  gltB (SE2312): glutamate synthase large subunit
  gltD (SE2311): NNADPH-dependent glutamate synthase beta subunit
Operon glnR-glnA
  Sites: AAATGTCTGAAAATT at -194 (score 4.8); AAAATTTTAAAAATT at -185 (score 4.7)
  glnR (SE0986): HTH-type transcriptional regulator GlnR
  glnA (SE0987): glutamine synthetase
Operon gabT
  Sites: AATATTCTAAATTAT at -164 (score 4.6); AATTATCAGAAAATA at -155 (score 4.6)
  gabT (SE2148): 4-aminobutyrate aminotransferase
Operon cysH
  Site: ATTATTCTGACAATT at -69 (score 4.7)
  cysH (SE2181): 3'-phosphoadenosine 5'-phosphosulfate sulfotransferase
Operon comK
  Site: AATATTCTGACATTT at -147 (score 4.7)
  comK (SE0731): competence transcription factor
Operon brnQ1
  Site: AATATTAAAAATTTT at -173 (score 4.4)
  brnQ1 (SE0217): branched-chain amino acid transport system
Operon braB
  Site: AATTTTCTGAAATTT at -87 (score 5.1)
  braB (SE1090): branched-chain amino acid transport system
Operon aur
  Site: ACTTTTCAGAAAATT at -69 (score 4.9)
  aur (SE2219): zinc metalloproteinase aureolysin
Operon aroC-aroB-aroA-SA1296-SA1295-SA1294-SE1149-SA1293
  Site: TCTTTTTTAAATATT at -138 (score 4)
  aroC (SE1155): chorismate synthase
  aroB (SE1154): 3-dehydroquinate synthase
  aroA (SE1153): 3-phosphoshikimate 1-carboxyvinyltransferase
  SA1296 (SE1152): hypothetical protein
  SA1295 (SE1151): hypothetical protein
  SA1294 (SE1150): hypothetical protein
  SE1149: hypothetical protein
  SA1293 (SE1148): hypothetical protein
Operon argG-argH
  Sites: AATTTACAGAAATTT at -180 (score 4.5); AAATTTTAAAATATA at -171 (score 4.3)
  argG (SE0657): argininosuccinate synthase
  argH (SE0656): argininosuccinate lyase
Operon aapA
  Site: ATATTTCTGAAAATT at -93 (score 4.9)
  aapA (SE2004): D-serine/D-alanine/glycine transporter
Operon tyrA
  Sites: AATTATCTGATTTTT at -251 (score 4.4); ATTTTTCTAATTATT at -242 (score 4.6); GTTATTCTGAAAATT at -35 (score 4.4)
  tyrA (SE1047): prephenate dehydrogenase
Operon trpE-trpG-trpD-trpC-trpF-trpB-trpA
  Sites: AATAATTAGAAAAAT at -431 (score 4.6); AAAAATCAGATAATT at -422 (score 4.4)
  trpE (SE1048): anthranilate synthase component I
  trpG (SE1049): anthranilate synthase component II
  trpD (SE1050): anthranilate phosphoribosyltransferase
  trpC (SE1051): indole-3-glycerol phosphate synthase
  trpF (SE1052): phosphoriborylanthranilate isomerase
  trpB (SE1053): tryptophan synthase beta subunit
  trpA (SE1054): tryptophan synthase alpha subunit
Operon tppB
  Sites: CTTTTTTTAAATTTT at -107 (score 4); AATTTTTTGAAAATT at -98 (score 5.2)
  tppB (SE0509): di-tripepride ABC transporter
Operon thrA
  Site: AATTTTCTGATTTTT at -33 (score 4.7)
  thrA (SE1008): aspartokinase III
Operon sodA
  Site: AATAATTTAATAATT at -101 (score 4.4)
  sodA (SE1240): superoxide dismutase SodA
Operon SE2356
  Site: AATTTTCAGATAATT at -32 (score 5.1)
  SE2356: 2-oxo-hepta-3-ene-1,7-dioate hydratase
Operon SAS040-SA1155
  Site: AAATTTCTGAATATT at -179 (score 5)
  SAS040 (SE0996): conserved hypothetical protein
  SA1155 (SE0997): putative cardiolipin synthetase
Operon SE0357-SE0356
  Site: AATTTTAAAAAAATT at -139 (score 4.8)
  SE0357: hypothetical protein
  SE0356: hypothetical protein
Operon SA2398
  Sites: TATTTTCTGATAATT at -125 (score 4.6); ATAATTTAGAATATT at -116 (score 4.6)
  SA2398 (SE2150): hypothetical protein
Operon SA2396
  Sites: ATTTTTCAGAATTTT at -165 (score 4.8); AATTTTTAGACAAAA at -156 (score 4.2)
  SA2396 (SE2147): putative amino acid transporter
Operon SA2357
  Site: AATTTTCAGAAAAAT at -172 (score 5.1)
  SA2357 (SE2129): putative regulatory protein
Operon SA2260
  Site: ATTTTTCTGAAATAT at -218 (score 4.6)
  SA2260 (SE2032): putative short chain dehydrogenase
Operon SA2233
  Site: AATTTTCTAAAAATT at -246 (score 5.2)
  SA2233 (SE2010): integral membrane efflux protein
Operon SA2109
  Site: AATTGTAAAAATATT at -98 (score 4.4)
  SA2109 (SE1892): probable amino-acid or metabolite transporter
Operon SA1544-serA
  Site: AATATTCAGAATTTT at -54 (score 5)
  SA1544 (SE1400): putative phosphoserine transaminase
  serA (SE1401): D-3-phosphoglycerate dehydrogenase
Operon SA1364
  Site: AATATTTTGATAAAT at -66 (score 4.6)
  SA1364 (SE1218): putative sulfurtransferase
Operon SA1363
  Site: ATTTATCAAAATATT at -108 (score 4.6)
  SA1363 (SE1217): Lipoate-protein ligase A
Operon SA0883
  Site: AAATGTCAGAATATT at -82 (score 4.7)
  SA0883 (SE0729): hypothetical protein
Operon SA0601
  Sites: AAAATTCAGAATATT at -206 (score 5); AATATTTAAATTTAT at -197 (score 4.1)
  SA0601 (SE0420): hypothetical protein
Operon SA0367
  Site: AATTATCTGAAAATT at -114 (score 5.1)
  SA0367 (SE2355): putative NADPH-flavin oxidoreductase
Operon SA0348
  Site: ATTTTTCTGAAAATT at -210 (score 5.1)
  SA0348 (SE2378): putative transcriptional regulator
Operon rocC
  Sites: AAATATCAGAAAAAT at -112 (score 4.6); AAAAATTTAACAATT at -103 (score 4.1)
  rocC (SE1015): amino acid permease
Operon pycA
  Sites: TATTATCTAATTATT at -40 (score 4.1); ATTATTTAGAAAATT at -31 (score 4.9)
  pycA (SE0813): pyruvate carboxylase
Operon patA
  Site: ACTATTTAAACAATT at -59 (score 4.1)
  patA (SE0747): putative aminotransferase A
Operon opuCA-opuCB-opuCC-opuCD-SE0226
  Site: TATTTTTTAACAAAT at -43 (score 4)
  opuCA (SE0222): glycine betaine/carnitine/choline ABC transporter opuCA
  opuCB (SE0223): glycine betaine/carnitine/choline ABC transporter opuCB
  opuCC (SE0224): glycine betaine/carnitine/choline ABC transporter opuCC
  opuCD (SE0225): glycine betaine/carnitine/choline ABC transporter opuCD
  SE0226: putative esterase

Regulon: CodY regulon
Biological process: Amino acid metabolism
Effector: Branched-chain amino acids
Regulator family: CodY
Regulator locus tag: SE0931
Regulog: CodY - Staphylococcaceae
